Palonosetron (INN)
KEGG drug D07175
Also called: Aloxi (TN)

## Properties
  Formula: C19H24N2O
  Exact mass: 296.1889
  Mol weight: 296.41

## Efficacy
  Anti-emetic, Serotonin 5-HT3 receptor antagonist

## Pathways of the targets
  Serotonergic synapse (hsa04726)

## Metabolism
  Enzyme: CYP1A2, CYP2D6, CYP3A4

## Class
  Gastrointestinal agent
  DG01489  5-HT3-receptor antagonist
  DG01762  Antiemetic
  Metabolizing enzyme substrate
  DG01892  CYP1A2 substrate
  DG01644  CYP2D6 substrate
  DG01633  CYP3A/CYP3A4 substrate
  DG02913  CYP3A4 substrate

## Classification
  Anatomical Therapeutic Chemical (ATC) classification > A ALIMENTARY TRACT AND METABOLISM > A04 ANTIEMETICS AND ANTINAUSEANTS > A04A ANTIEMETICS AND ANTINAUSEANTS > A04AA Serotonin (5HT3) antagonists > A04AA05 Palonosetron
  Drug groups > Gastrointestinal agent > DG01489  5-HT3-receptor antagonist > DG00064  Palonosetron
  Drug groups > Gastrointestinal agent > DG01762  Antiemetic > DG00064  Palonosetron
  Drug groups > Metabolizing enzyme substrate > DG01892  CYP1A2 substrate > DG00064  Palonosetron
  Drug groups > Metabolizing enzyme substrate > DG01644  CYP2D6 substrate > DG00064  Palonosetron
  Drug groups > Metabolizing enzyme substrate > DG01633  CYP3A/CYP3A4 substrate > DG02913  CYP3A4 substrate > DG00064  Palonosetron
  Target-based classification of drugs > Ion channels > Ligand-gated ion channels > Serotonin > HTR3
  New drug approvals in Europe [br08329.html] > European public assessment reports (EPAR) authorised medicine
  Drug metabolizing enzymes and transporters [br08309.html] > Drug metabolizing enzymes

## Comment
  ATC code: A04AA05
  Chemical structure group: DG00064
  Product (DG00064): D05343<JP/US>
  Product (mixture): D10572<US>

## Cross-references
  CAS: 135729-61-2
  PubChem: 96024423
  PDB-CCD: O7B[PDBj]
  LigandBox: D07175
